# CRB1-MPP5- PATJ complex

Organism: Homo sapiens
Source: CORUM
Cell line: MDCK cells
Purification: coimmunoprecipitation
Reference: PMID 11927608

This complex appears to be evolutionarily conserved and likely plays an important role in protein targeting and cell polarity.

Subunits (3):
- CRB1 (crumbs cell polarity complex component 1): Protein crumbs homolog 1
- PALS1 (protein associated with LIN7 1, MAGUK p55 family member): Protein PALS1
- PATJ (PATJ crumbs cell polarity complex component): InaD-like protein

Synonyms: CRB1-MPP5-INADL complex
Functions: cell-cell junction assembly; axis specification; cell junction; anisotropic cell growth
